MNXR137597: trehalose-monomycolate-synthesis

Reaction: trans-cyclopropane-methoxy-meroacid-1-mycolate-ppm + alpha,alpha-trehalose 6-phosphate = trans-methoxy-1-trehalose-monomyclolate-phosphate + Polyprenyl-mannose
Not balanced or not checked.
Compounds:
- trans-cyclopropane-methoxy-meroacid-1-mycolate-ppm (MNXM13103; seedM:cpd16989)
- alpha,alpha-trehalose 6-phosphate (MNXM448; chebi:58429), C12H21O14P, charge -2, SMILES O=P([O-])([O-])OC[C@H]1O[C@H](O[C@H]2O[C@H](CO)[C@@H](O)[C@H](O)[C@H]2O)[C@H](O)[C@@H](O)[C@@H]1O
- trans-methoxy-1-trehalose-monomyclolate-phosphate (MNXM13146; seedM:cpd16991)
- Polyprenyl-mannose (MNXM2417; seedM:cpd16973)

The same reaction in each source database:
- ModelSEED rxn13556 (trehalose-monomycolate-synthesis; TMMS3): H+ + Trehalose 6-phosphate + trans-cyclopropane-methoxy-meroacid-1-mycolate-ppm = Polyprenyl-mannose + trans-methoxy-1-trehalose-monomyclolate-phosphate
